Pathway figure: Novel Insights in the Regulatory Mechanisms of Ferroptosis in Hepatocellular Carcinoma
Paper: Novel Insights in the Regulatory Mechanisms of Ferroptosis in Hepatocellular Carcinoma. Shiwen Ma, et al. Front Cell Dev Biol. 2022;10:873029. PMC9160826, F2
Possible Homo sapiens genes, matched automatically to the figure's text: HCAR1, ACSL4, GPX4, MT1G, NQO1, FTH1, IREB2, KEAP1, CISD1, CP, GABPB1, NCOA4, ZFP36, PRDX5

Caption: Ferroptosis signaling pathway in hepatocellular carcinoma (HCC), including conventional drivers and suppressors, non-coding RNAs, RNA-binding proteins, ACSL4, and metallothionein.
